MAP3K12: pathway-derived functional interactions
Reactome functional interaction network. Organism: Homo sapiens.

MAP3K12 acts on [activation] MAP2K4, MAP2K7, MAPK11, MAPK14.
MAP3K12 is acted on by [activation] PAK2.
MAP3K12 is acted on by [expression control] SP3, TCF12.